Candidate Homo sapiens genes, from OCR of the figure and alias matching: EGFR, RASA1, ELK1, RREB1

Caption: miR-143/145 modulate signaling through the Ras-MAPK pathway. Extracellular mitogenic signals (triangles) leads to activation of Ras and the signaling through the Raf-MEK-ERK (MAPK) cascade to activate transcription factors such as Elk-1 and RREB1 resulting in proliferation and growth responses. Targets of miR-143 and miR-145 are shown in green and brown respectively. The miR-143/145 proximal promoter is negatively regulated by K-Ras-RREB1 feedback loop.
Paper: Lessons from miR-143/145: the importance of cell-type localization of miRNAs. Oliver A. Kent, et al. Nucleic Acids Res. 2014 Aug 1;42(12):7528-7538. PMC4081080, F3
Pathway figure: miR-143/145 modulate signaling through the Ras-MAPK pathway
